Curated chemical-gene interactions, Comparative Toxicogenomics Database
Organism: Rattus norvegicus

The compound results in decreased expression of mRNA:
- Ackr4, Acoxl, Acsm3, Adamtsl5, Adgb, Ak9, Akap3, Aox3, Aqp1, Armc3, Asb15, Ascl3, Asic3, Avpr1a, Cage1, Calml4, Capsl, Ca12, Ca3, Cbln2, Cfap263, Ccdc166, Ccdc170, Ccdc180, Cckbr, Cdhr4, Cdk5, Cdk6, Celsr1, Cfap126, Cfap144, Cfap161, Cfap44, Cfap45, Cfap46, Cfap47, Cfap57, Cfap65, Cfap91, Cfap92, Cldn1, Cldn10, Cldn2, Cntnap5b, Col8a2, Cpxm2, Crb2, Crmp1, Daw1, Ddias, Dlec1, Dnah1, Dnah12, Dnah3, Dnah6, Dnai3, Dpysl2, Drc12, Drc7, Dthd1, Dynlrb2, Ebf2, Efcab10, Efhc1, Elobl5, Eps8l1, Eva1c, F5, Fam216b, Fam98b-ps3, Fank1, Fbln7, Fbxo36, Fer1l6, Fgf1, Fgf18, Folr1, Folr2, Foxd2, Frem1, Fst, Fyb2, Gas2l2, Gbp5, Gdf15, Gdf7, Gfral, Glipr1l1, Glra1, Gpr183, Gpr84, Gsta1, Gstt4, H2bcl1, Hcrt, Hcrtr1, Hist1h2an, Hnmt, Hnrnpcl1, Hoxb2, Hpgds, Htr2c, Ift70a1, Intu, Irx4, Kcnj13, Kl, Krt18, Krt24, Krt8, Loxl4, Lrg1, Lrguk, Lrmda, Lrrc34, Lrrc46, Ly96, Mafa, Map3k19, Mapk15, Mboat4, Mctp2, Meis2, Melk, Mfrp, Mgarp, Mgmt, Mlf1, Mospd4, Msx1, Myh1, Myo5c, Myocd, Myom3, Nat8f5, Nek11, Nme9, Nsa2-ps20, Oasl2, Odad4, P2rx6, P2ry13, Pcp4l1, Pdgfrl, Pdlim3, Phf11a, Pierce1, Piezo2, Pla2g5, Ppp1r26-ps1 (PMID 38314887)
- Prdm1, Prdm9, Prph, Prr32, Psca, Pwwp3b, Qrich2, Rbm47, Rgs22, Rn7sl1, Rnase12, Rpl17-ps17, Rpph1, Rps2-ps10, Rsph10b, Rsph4a, Rtbdn, S100a8, S100a9, Sash3, Saxo2, Saxo4, Scgb1c1, Sdr42e1, Sertm1, Slc12a8, Slc22a18, Slc25a21, Slco1a5, Slfn3, Snhg4, Sostdc1, Sp140, Spag6, Spata17, Spata46, Spp1, Sting1, Stpg1, Sycp2, Synpo2l, Syt17, Tbxt, Tcf21, Tmem106a, Tmem202, Tmem212, Tmem221, Tmem72, Tnfaip8l3, Tnnc2, Tnnt1, Togaram2, Tom1l3, Tp73, Trpv4, Ttc21a, Ttc34, Ttr, Ubxn10, Ugt1a8, Umodl1, Vwa5b1, Wfikkn2, Wnt6, Zfp442, Zpbp2 (PMID 38314887)

The compound results in increased expression of mRNA:
- Adcy10, Adra1a, Ankrd48, Arhgef38, Arhgef39, Astn1, Astn2, Atp8b1, Avil, Bhlha15, BICDL3P, C14h1orf146, Casp8, Casp9, Cd180, Cenpf, Cenpt, Chrdl1, Chst4, Cntn2, Cntnap3, Cops7b-ps1, Cspg4b, Dab1, Ddn, Doc2a, Eef2kmt, Efnb1, Epb41l5-ps1, Esr2, Fam229a, Foxc2, Gsdma, Hist1h2al1, Hmbox1, Hmgb2l2, Hsf5, Hsh2d, Ikzf1, Il1rl1, Inka1, Islr2, Itgb1bp2, Kcnk15, Kif18a, Krt27, Loxl2, Mall, Mr1, Mtarc1, Mybpc2, Nat2, Ndc80, Nfe2l3, Nfia, Nfix, Nod2, Nr4a3, Nts, Oprk1, P2ry6, Pag1, Prokr1, Prss56, Pspn, Pvt1, Ralbp1l3, Rassf6, Reln, RGD1562811, Rpl27l1, Rplp1-ps1, Rps12l2, Rxrg, Sap25, Scel, Scnn1a, Scp2d1, Shh, Smyd1, Speer4cl1, Syce1, Tas1r1, Tbx15, Tcea3, Tdrd9, Tmem191c, Traf5, Trh, Trim50, Troap, Ube2c, Was, Zfp101, Znf726l-ps1 (PMID 38314887)

Effects on cell and tissue processes:
- the compound results in increased apoptotic process, in Cerebral Cortex (PMID 38314887)
- the compound affects cell migration, in Cerebral Cortex, Purkinje Cells (PMID 38314887)
- [the compound affects cell migration] which affects the localization of CALB1 protein, in Cerebral Cortex, Purkinje Cells (PMID 38314887)
- the compound results in increased cell population proliferation, in Cerebral Cortex (PMID 38314887)
- [the compound results in increased cell population proliferation] which results in increased expression of DCX protein, in Cerebral Cortex (PMID 38314887)
- the compound affects drinking behavior (PMID 38314887)
- the compound affects feeding behavior (PMID 38314887)

Compound: glyphosate, isopropyl amine salt (MeSH C510942)
